Pathway: AMP biosynthesis via salvage pathway
Organism: Acholeplasma laidlawii (strain PG-8A)

Class: Purine metabolism

Sub-pathway: AMP from ADP
Step 1 of 1: Adenylate kinase, gene adk (ACL_0108), UniProt A9NEF4, EC 2.7.4.3
  AMP + ATP = 2 ADP [RHEA:12973]
  Location: Cytoplasm
  Evidence for the pathway: by sequence model

Sub-pathway: AMP from adenine
Step 1 of 1: Adenine phosphoribosyltransferase, gene apt (ACL_0829), UniProt A9NGG3, EC 2.4.2.7
  AMP + diphosphate = 5-phospho-alpha-D-ribose 1-diphosphate + adenine [RHEA:16609]
  Location: Cytoplasm
  Evidence for the pathway: by sequence model
